Deoxyribodipyrimidine photo-lyase (phrB, b0708, UniProt P00914); also called DNA photolyase, Photoreactivating enzyme

Organism: Escherichia coli K-12 MG1655
EC: 4.1.99.3
General function: Involved in DNA photolyase activity
Specific function: Involved in repair of UV radiation-induced DNA damage. Catalyzes the light-dependent monomerization (300-600 nm) of cyclobutyl pyrimidine dimers (in cis-syn configuration), which are formed between adjacent bases on the same DNA strand upon exposure to ultraviolet radiation

Gene Ontology
Function: carbon-carbon lyase activity; catalytic activity; DNA photolyase activity; lyase activity
Process: cellular macromolecule metabolic process; DNA metabolic process; DNA repair; macromolecule metabolic process; metabolic process

References
PMID 9278503, PMID 12835419, PMID 16738553, PMID 2200511, PMID 8905232, PMID 7604260, PMID 6325460, PMID 15721603